PSMA4 (proteasome (prosome, macropain) subunit, alpha type, 4)
Signalling relations curated in SPIKE. Organism: Homo sapiens.

Upstream: E2F4 activates (+) PSMA4 by transcription regulation. CDTYPE:UNKNOWN_TRANSITION
CELLDESIGNER_TYPE: TRANSCRIPTIONGenerated from Curie catalysis cre1154 and reaction (re1154) [Calzone 2008, PMID 18319725]
Interacts with: PSMA2 (Y2H) [PMID 15225636, 17145710]; TRAF6 (Y2H) [PMID 14743216, 17145710]; PSMA3 (IP) [PMID 14733938, 15225636, 16713569]; POMP (Y2H) [PMID 17948026]; PSMA1 (IP) [PMID 15225636, 16713569]; PSMA4 [PMID 15225636]; PSMA4 [PMID 15225636]; PSMA5 [PMID 15225636]; PSMA6 [PMID 15225636]; PSMA7 (Y2H) [PMID 14733938, 15225636, 17145710]; PLK1 (IP) [PMID 16189514]